GRPR (gastrin-releasing peptide receptor)
Signalling relations curated in SPIKE. Organism: Homo sapiens.

- Member of: Rhodopsin-beta (family)